Protoporphyrin-IX biosynthesis in Coxiella burnetii (strain CbuG_Q212) (Coxiella burnetii (strain Q212))

Class: Porphyrin-containing compound metabolism

Sub-pathway: 5-aminolevulinate from L-glutamyl-tRNA(Glu)
Step 2 of 2: Glutamate-1-semialdehyde 2,1-aminomutase, gene hemL (CbuG_0257), UniProt B6J3H2, EC 5.4.3.8
  (S)-4-amino-5-oxopentanoate = 5-aminolevulinate [RHEA:14265]
  Cofactors: pyridoxal 5'-phosphate
  Location: Cytoplasm
  Evidence for the pathway: by sequence model

Sub-pathway: coproporphyrinogen-III from 5-aminolevulinate
Step 2 of 4: Porphobilinogen deaminase, gene hemC (CbuG_2075), UniProt B6J3T6, EC 2.5.1.61
  4 porphobilinogen + H2O = hydroxymethylbilane + 4 NH4(+) [RHEA:13185]
  Cofactors: dipyrromethane
  Function: Tetrapolymerization of the monopyrrole PBG into the hydroxymethylbilane pre-uroporphyrinogen in several discrete steps.
  Evidence for the pathway: by sequence model
Step 4 of 4: Uroporphyrinogen decarboxylase, gene hemE (CbuG_1732), UniProt B6J229, EC 4.1.1.37
  uroporphyrinogen III + 4 H(+) = coproporphyrinogen III + 4 CO2 [RHEA:19865]
  Location: Cytoplasm
  Evidence for the pathway: by sequence model
